EC 2.4.99.25: lipopolysaccharide heptosyltransferase III

Class: Transferases (EC 2.-.-.-) > Glycosyltransferases (EC 2.4.-.-) > Transferring other glycosyl groups (EC 2.4.99.-)
Reaction catalysed:
- an L-alpha-D-Hep-(1->3)-4-O-phospho-L-alpha-D-Hep-(1->5)-[alpha-Kdo-(2->4)]-alpha-Kdo-(2->6)-lipid A + ADP-L-glycero-beta-D-manno-heptose = an L-alpha-D-Hep-(1->7)-L-alpha-D-Hep-(1->3)-4-O-phospho-L-alpha-D-Hep-(1->5)-[alpha-Kdo-(2->4)]-alpha-Kdo-(2->6)-lipid A + ADP + H(+)
Rhea reactions: an L-alpha-D-Hep-(1->3)-4-O-phospho-L-alpha-D-Hep-(1->5)-[alpha-Kdo-(2->4)]-alpha-Kdo-(2->6)-lipid A + ADP-L-glycero-beta-D-manno-heptose = an L-alpha-D-Hep-(1->7)-L-alpha-D-Hep-(1->3)-4-O-phospho-L-alpha-D-Hep-(1->5)-[alpha-Kdo-(2->4)]-alpha-Kdo-(2->6)-lipid A + ADP + H(+) (RHEA:74095); L-alpha-D-Hep-(1->3)-4-O-phospho-L-alpha-D-Hep-(1->5)-[alpha-Kdo-(2->4)]-alpha-Kdo-(2->6)-lipid A (E. coli) + ADP-L-glycero-beta-D-manno-heptose = L-alpha-D-Hep-(1->7)-L-alpha-D-Hep-(1->3)-4-O-phospho-L-alpha-D-Hep-(1->5)-[alpha-Kdo-(2->4)]-alpha-Kdo-(2->6)-lipid A (E. coli) + ADP + H(+) (RHEA:74099)
Comments:
- The enzyme catalyzes a glycosylation step in the biosynthesis of the inner core oligosaccharide of the lipopolysaccharide (endotoxin) of some Gram-negative bacteria.
Pathways recorded on its proteins:
- Bacterial outer membrane biogenesis; LPS core biosynthesis (2)

Swiss-Prot proteins (2 in 2 organisms):
- Escherichia coli: waaQ (Q9R9D5)
- Escherichia coli (strain K12): waaQ (P25742)
